CLPX (ClpX caseinolytic peptidase X homolog (E. coli))
Signalling relations curated in SPIKE. Organism: Homo sapiens.

- Interacts with: CIAO1 (Y2H) [PMID 17145710]; TSC22D1 (Y2H) [PMID 17145710]; PTP4A3 (Y2H) [PMID 17145710]; RAB5IF (Y2H) [PMID 17145710, 17353931]